Transport systems of one family in the Transporter Classification Database (Putative transport proteins).

Uncharacterized protein of 451 aas and 10 - 12 TMSs.
  Example: UP of Candidatus Beckwithbacteria bacterium
  Protein: KKU35702.1 - hypothetical protein UX50_C0002G0129 - Candidatus Beckwithbacteria bacterium GW2011_GWA1_46_30 - 9 TMS

Uncharacterized protein of 412 aas and 10 or 11 TMSs. May be related to glycosyl transferases in family with TC# 9.B.225.
  Example: UP of Candidatus Roizmanbacteria bacterium
  Protein: PJE63062.1 - hypothetical protein COU88_01565 - Candidatus Roizmanbacteria bacterium CG10_big_fil_rev_8_21_14_0_10_39_6 - 11 TMS

Uncharacterized protein of 655 aas and 12 TMSs. Shows similarity with members of T family 9.B.142, a family of glycosyl transferases.
  Example: UP of Desulfovibrio ferrireducens
  Protein: WP_092161635.1 - hypothetical protein - Desulfovibrio ferrireducens - 13 TMS

Uncharacterized protein of 307 aas and 10 TMSs. Shows similarity (e-7) to 9.B.142, a family of glycosyl transferases.
  Example: UP of Saprospira grandis
  Protein: KKR67229 - KKR67229.1 Glycosyltransferase family 83 domain protein - Microgenomates group bacterium GW2011_GWA2_40_6 - 10 TMS

The entry described above is The Uncharacterized Bacterial 10 - 13 TMS Protein (UBP2) Family (TC 9.B.239).